# Dengue
KEGG disease H00381
Category: Viral infectious disease

Dengue is an infectious disease caused by Dengue virus (DENV), a flavivirus in the Flaviviridae family of +ssRNA viruses, and transmitted by Aedes mosquitoes. Dengue is the most prevalent arboviral infection worldwide, and at least four different serotypes of DENV are known causing dengue fever and life-threatening dengue hemorrhagic fever. Dengue is a very old disease with a report of dengue-like illness in China as early as the third century.

## Pathogens
- Dengue virus 1
- Dengue virus 2
- Dengue virus 3
- Dengue virus 4

## Drugs
- Dengue tetravalent vaccine, live

## Parent group
- Mosquito-borne viral fever
- Arthropod-borne viral fever

## Classification
- Human diseases in ICD-11 classification > 01 Certain infectious or parasitic diseases > Dengue > 1D20  Dengue without warning signs
- Human diseases in ICD-11 classification > 01 Certain infectious or parasitic diseases > Dengue > 1D21  Dengue with warning signs
- Human diseases in ICD-11 classification > 01 Certain infectious or parasitic diseases > Dengue > 1D22  Severe dengue
- Human diseases in ICD-11 classification > 01 Certain infectious or parasitic diseases > Dengue > 1D2Z  Dengue fever, unspecified
- Genome-based classification of infectious diseases > Viral infections > Infections caused by +ssRNA viruses
- Infectious diseases by law in Japan [br08406.html]
- Specified pathogens by law in Japan [br08416.html]

## Cross-references
- ICD-11: 1D20 1D21 1D22 1D2Z
- MeSH: D003715
- MedlinePlus: 001374 001373

## References
- Whitehorn J and Simmons CP. The pathogenesis of dengue. Vaccine 29:7221-8 (2011) doi:10.1016/j.vaccine.2011.07.022
- Kurane I and Takasaki T. Dengue fever and dengue haemorrhagic fever: challenges of controlling an enemy still at large. Rev Med Virol 11:301-11 (2001) doi:10.1002/rmv.324
- Weaver SC and Vasilakis N. Molecular evolution of dengue viruses: contributions of phylogenetics to understanding the history and epidemiology of the preeminent arboviral disease. Infect Genet Evol 9:523-40 (2009) doi:10.1016/j.meegid.2009.02.003
